PMID:26902285_LN_enabled by Yap1 Mmus
Organism: Mus musculus
Type: Gene Ontology causal activity model

Activities:
1. transcription coactivator activity, enabled by Yap1 [PMID 26902285]
   input: Rpl13 [PMID 26902285]; Rem2 [PMID 26902285]; Bzw2 [PMID 26902285]; Klf2 [PMID 26902285]; Nucleolin [PMID 26902285]
2. DNA-binding transcription factor activity, enabled by Tead1 [PMID 26902285]
   input: Rem2 [PMID 26902285]; Bzw2 [PMID 26902285]; Klf2 [PMID 26902285]; Nucleolin [PMID 26902285]
   part of: positive regulation of DNA-templated transcription [PMID 26902285]
3. transcription coactivator activity, enabled by Yap1 [PMID 26902285]
   input: Rpl13 [PMID 26902285]; Rem2 [PMID 26902285]
   occurs in: nucleus [PMID 26902285]
   part of: positive regulation of DNA-templated transcription [PMID 26902285]
4. DNA-binding transcription factor activity, enabled by Tead4 [PMID 26902285]
   input: Rpl13 [PMID 26902285]; Rem2 [PMID 26902285]
   part of: positive regulation of DNA-templated transcription [PMID 26902285]
5. activity of Yap1 [PMID 26902285]
   is causally upstream of blastocyst development [PMID 26902285]
6. activity of Yap1 [PMID 26902285]
   is causally upstream of trophectodermal cell differentiation [PMID 26902285]
7. activity of Rpl13 [PMID 26902285]
   is causally upstream of blastocyst development [PMID 26902285]
8. activity of Rrm2 [PMID 26902285]
   is causally upstream of blastocyst development [PMID 26902285]
9. positive regulation of DNA-templated transcription
   is causally upstream of blastocyst development [PMID 26902285]
Other statements:
- Yap1 (active in nucleus (part of oocyte)) [PMID 26902285]
- Yap1 (active in nucleus (part of trophectodermal cell)) [PMID 26902285]
- Yap1 (located in cytoplasm (part of oocyte)) [PMID 26902285]

Gene products: Bzw2, Klf2, Nucleolin, Rem2, Rpl13, Rrm2, Tead1, Tead4, Yap1